MNXR134702: reaction in the MetaNetX namespace

Reaction: dTDP (MNXM152) + Urdamycin B (MNXM9216) = dTDP-beta-D-olivose (MNXM5729) + 100-1 (MNXM6047)
Not balanced or not checked.
Compounds:
- dTDP (MNXM152; chebi:58369), C10H13N2O11P2, charge -3, SMILES CC1=CN([C@H]2C[C@H](O)[C@@H](COP(=O)([O-])OP(=O)([O-])[O-])O2)C(=O)NC1=O
- Urdamycin B (MNXM9216; chebi:32280), C37H44O13, charge 0, SMILES C[C@@H]1O[C@@H](O[C@@H]2C[C@H](C3=CC=C4C(=O)C5=C(C=CC6=C5C(=O)C[C@](C)(O)C6)C(=O)C4=C3O)O[C@H](C)[C@H]2O)CC[C@@H]1O[C@H]1C[C@@H](O)[C@H](O)[C@@H](C)O1
- dTDP-beta-D-olivose (MNXM5729; seedM:cpd09196)
- 100-1 (MNXM6047; chebi:31048), C31H34O10, charge 0, SMILES C[C@@H]1O[C@@H](O[C@@H]2C[C@H](C3=CC=C4C(=O)C5=C(C=CC6=C5C(=O)C[C@](C)(O)C6)C(=O)C4=C3O)O[C@H](C)[C@H]2O)CC[C@@H]1O

The same reaction in each source database:
- ModelSEED rxn04495: 100-1 + dTDP-beta-D-olivose = dTDP + Urdamycin B
